Drug: Thiamine hydrochloride (USP)
KEGG drug D02094
Also called: Thiamine chloride hydrochloride (JP18); Thiamine HCL (TN)

[Properties]
Formula: C12H17N4OS. HCl. Cl
Exact mass: 336.0578
Mol weight: 337.27

[Efficacy]
Supplement (vitamin B1)

[Diseases]
Beriberi
Wernicke's encephalopathy

[Products]
THIAMINE (Armas Pharmaceuticals), THIAMINE (Caplin Steriles Limited), THIAMINE (Fresenius Kabi USA), THIAMINE (Fresenius Kabi USA), THIAMINE (Fresenius Kabi USA), THIAMINE (NorthStar Rx LLC), THIAMINE HCL (HF Acquisition Co LLC), THIAMINE HYDROCHLORIDE (Camber Pharmaceuticals), THIAMINE HYDROCHLORIDE (Dr. Reddy's Laboratories), THIAMINE HYDROCHLORIDE (Eugia US LLC), THIAMINE HYDROCHLORIDE (Gland Pharma Limited), THIAMINE HYDROCHLORIDE (Henry Schein), THIAMINE HYDROCHLORIDE (Henry Schein), THIAMINE HYDROCHLORIDE (Hikma Pharmaceuticals USA), THIAMINE HYDROCHLORIDE (Lupin Pharmaceuticals), THIAMINE HYDROCHLORIDE (Mylan Institutional LLC), THIAMINE HYDROCHLORIDE (ONESOURCE SPECIALTY PHARMA LIMITED), THIAMINE HYDROCHLORIDE (REMEDYREPACK), THIAMINE HYDROCHLORIDE (Sagent Pharmaceuticals), THIAMINE HYDROCHLORIDE INJECTION, SOLUTION (HF Acquisition Co LLC)

[Classification]
Anatomical Therapeutic Chemical (ATC) classification > A ALIMENTARY TRACT AND METABOLISM > A11 VITAMINS > A11D VITAMIN B1, PLAIN AND IN COMBINATION WITH VITAMIN B6 AND B12 > A11DA Vitamin B1, plain > A11DA01 Thiamine (vit B1)
Therapeutic category of drugs in Japan > 3  Agents affecting metabolism > 31  Vitamins > 312  Vitamin B1 preparations > 3121  Vitamin B1 preparations
Classification of Japanese OTC drugs > Nourishing tonics and health supplements > 43 Vitamin containing supplements
Drugs listed in the Japanese Pharmacopoeia > Chemicals

[Comment]
Therapeutic category: 3121
ATC code: A11DA01
Chemical structure group: DG00125
Product (DG00125): D02094<JP/US>
Product (mixture): D04899<JP> D04913<JP> D07851<JP>

[Cross-references]
CAS: 67-03-8
PubChem: 7849155
ChEBI: 49105
LigandBox: D02094
NIKKAJI: J237.156A
